Or5ak22 (MGI:MGI:3030826)
Organism: Mus musculus
Type: Gene Ontology causal activity model

Annotated activities:
- Or5ak22 acts causally upstream of or within sensory perception of smell [PMID 14611657]
- Or5ak22 acts causally upstream of or within G protein-coupled receptor signaling pathway [PMID 14611657]
- Or5ak22 has olfactory receptor activity [PMID 14611657]
Other statements:
- Or5ak22 (located in membrane) [PMID 14611657]